Category: Solute carrier family 7
Organism: Homo sapiens
Source: HGNC, mainclass

Members (13):
- SLC7A1, SLC7A10, SLC7A11, SLC7A13, SLC7A14, SLC7A2, SLC7A3, SLC7A4, SLC7A5, SLC7A6, SLC7A7, SLC7A8, SLC7A9